Cobra Neurotoxin Proteins
Mus musculus, Comparative Toxicogenomics Database, MeSH D003039

Effects on cell and tissue processes:
- Cobra Neurotoxin Proteins results in decreased cell population proliferation, in B-Lymphocytes, Hybridomas (PMID 14500745)
